ent-copalyl diphosphate = ent-trachylobane + diphosphate
Rhea reaction RHEA:81219

Participants:
- ent-copalyl diphosphate [5β,9α,10α-labda-8(20),13-dien-15-yl diphosphate(3−)]: CHEBI:58553; formula C20H33O7P2, charge -3; SMILES C=C1CC[C@@H]2C(C)(C)CCC[C@@]2(C)[C@@H]1CC/C(C)=C/COP(=O)([O-])OP(=O)([O-])[O-]
- ent-trachylobane: CHEBI:231826; formula C20H32, charge 0; SMILES CC1(C)CCC[C@]2(C)[C@@H]1CC[C@@]13CC4[C@@H](C[C@H]12)[C@]4(C)C3
- diphosphate [diphosphate(3−)]: CHEBI:33019; formula HO7P2, charge -3; SMILES O=P([O-])([O-])OP(=O)([O-])O
Reaction SMILES (left to right): [H][C@]12CCC(=C)[C@@H](CC/C(C)=C/COP(=O)([O-])OP(=O)([O-])[O-])[C@]1(C)CCCC2(C)C>>[H][C@@]12C[C@]3([H])C4C[C@@]1(CC[C@]1([H])C(C)(C)CCC[C@@]21C)C[C@]43C.O=P([O-])([O-])OP(=O)([O-])O
Status: approved, chemically balanced.

Enzymes curated in Swiss-Prot (1 proteins, 1 organisms):
- Ricinus communis (Castor bean): KSL2, Ent-trachylobane synthase KSL2, chloroplastic (B9SIM2; physiological direction left-to-right; experimental; PMID:24810014)

Literature: PMID:24810014
